Reaction class: C1c-C2y:O1a+*-*+C5x:C5a+C5a-C2y+C5a; C1y-C1z:*-C5x:C1y+C5x+O2a-C1y+C5x+O2a; C5a-C2y:*-*:C1c+C1c+O5a-C1y+C2y+O1a
KEGG reaction class RC02490 (atom-type changes at the reaction centre, the different atoms and the matched atoms)

[Substrate-product pairs]
- Premithramycin B / Mithramycin DK

[Reactions]
- Premithramycin B + NADPH + H+ + Oxygen <=> Mithramycin DK + NADP+ + CO2 (R09353)

[Pathways]
- Biosynthesis of type II polyketide products (rn01057)
- Metabolic pathways (rn01100)
- Biosynthesis of secondary metabolites (rn01110)

[Orthologs]
- monooxygenase [EC:1.14.13.-] (K15966)
